enabled by CDC24 Scer
GO-CAM causal activity model. Organism: Saccharomyces cerevisiae S288C.

Activities in causal order:
1. activity of CDC24 [genetic interaction: PMID 7565673]
   is causally upstream of or within step 2 (pheromone response MAPK cascade) [genetic interaction: PMID 7565673]
2. pheromone response MAPK cascade

Gene products: CDC24